MetaCyc pathway: methyl-coenzyme M oxidation to CO2

7 reactions in ModelSEED biochemistry, ordered through shared intermediates.

1. rxn20187 | MERMBARK-RXN.c | 5-Methyl-H4SPT + Oxidized-Factor-F420 <=> 5,10-Methylene-H4SPT + Reduced-Factor-F420 | EC 1.5.98.-, 1.5.99.-
2. rxn20214 | MTDMBARK-RXN.c | H+ + 5,10-Methylene-H4SPT + Oxidized-Factor-F420 <=> methenyl-tetrahydrosarcinapterin + Reduced-Factor-F420 | EC 1.5.99.-
3. rxn20184 | MCHMBARK-RXN.c | H2O + methenyl-tetrahydrosarcinapterin <=> H+ + 5-formyl-H4SPT | EC 3.5.4.-
4. rxn19735 | FTRMBARK-RXN.c | 5-formyl-H4SPT + Methanofurans <=> H+ + tetrahydrosarcinapterin + Formyl-methanofurans | EC 2.3.1.-
5. rxn19729 | formylmethanofuran:(acceptor) oxidoreductase | H2O + Acceptor + Formyl-methanofurans <=> CO2 + 4 H+ + Donor-H2 + Methanofurans | EC 1.2.99.5
6. rxn20216 | MTRMBARK-RXN.c | CoM + 5-Methyl-H4SPT => Methyl CoM + tetrahydrosarcinapterin | EC 2.1.1.-
7. rxn46184 | unnamed reaction | H2O + Formyl-methanofurans + 2 Oxidized-ferredoxins <=> CO2 + H+ + Methanofurans + 2 Reduced-ferredoxins | EC 1.2.7.12

Classes: Anaerobic Respiration; ; Generation of Precursor Metabolite and Energy

Contained in: Methanogenesis